Ortholog: sulfoacetaldehyde dehydrogenase
KEGG ortholog K15515
Symbol: sauS
EC: 1.2.1.81

Reactions catalysed
  Sulfoacetaldehyde + CoA + NADP+ <=> Sulfoacetyl-CoA + NADPH + H+ (R09557)

Pathways
  Taurine and hypotaurine metabolism (map00430)

Functional classification
  Enzymes > 1. Oxidoreductases > 1.2  Acting on the aldehyde or oxo group of donors > 1.2.1  With NAD+ or NADP+ as acceptor > 1.2.1.81  sulfoacetaldehyde dehydrogenase (acylating)

Cross-references
  COG: COG1012

References
  Weinitschke S et al. Sulfoacetate is degraded via a novel pathway involving sulfoacetyl-CoA and sulfoacetaldehyde in Cupriavidus necator H16. J Biol Chem 285:35249-54 (2010) doi:10.1074/jbc.M110.127043
